Kinetic measurements of one enzymatic reaction
Mesocricetus auratus: 11beta-hydroxysteroid dehydrogenase (EC 1.1.1.146), HSD11B1 (Q6R0J2). Source: Purification and characterization of hamster liver microsomal 7alpha-hydroxycholesterol dehydrogenase. Similarity to type I 11beta-hydroxysteroid dehydrogenase (PMID 9632680).
  - forward direction; tissue liver

Reaction: NADP+ + 3alpha,12alpha-Dihydroxy-7-oxo-5beta-cholanate <-> Unknown + H+ + NADPH (SABIO-RK)